Organism: Pseudomonas aeruginosa PAO1
Location: Cytoplasmic Membrane
General function: oxidation-reduction process, 4-hydroxyproline catabolic process
Specific function: oxidoreductase activity

Gene Ontology
Function: oxidoreductase activity
Process: oxidation-reduction process; 4-hydroxyproline catabolic process

Protein: hypothetical protein (PA1267)